# MGST2
Organism: Homo sapiens
Identifier: Q99735
Protein name: Microsomal glutathione S-transferase 2

Regulation collected from pathway and interaction resources:
- MYC (Myc proto-oncogene protein) activates MGST2 [SPIKE; PMID 17093053]
- E2F4 (Transcription factor E2F4) regulates transcription of MGST2 [HTRIdb; PMID 17531812]
- FOXP3 (Forkhead box protein P3) regulates transcription of MGST2 [HTRIdb; PMID 20554955]
- Binding partners, no direction known: MGST2 [BioGRID, HINT, HuRI; PMID 26066610, 33741927]

Intercellular roles and location: intracellular, transmembrane